EC 4.2.1.25: L-Arabinonate dehydratase (BRENDA)
Reaction: L-arabinonate = 2-dehydro-3-deoxy-L-arabinonate + H2O
Class: Lyases > Carbon-oxygen lyases > Hydro-lyases
Synonyms: Dehydratase, L-arabinonate, L-Arabonate dehydrase, L-Arabonate dehydratase, RlArDHT, Rleg9DRAFT_6269
BRENDA pathways: degradation of pentoses
KEGG pathways: Ascorbate and aldarate metabolism
MetaCyc pathways: L-arabinose degradation III; L-arabinose degradation IV; L-arabinose degradation V

Protein in Azospirillum brasilense: studied in [Novick 1982]; araC (Q1JUQ1) (ATCC 29145) [Watanabe 2006]
Natural substrates and products in Azospirillum brasilense: L-Arabinonate -> ? [Novick 1982]
Substrates and products in Azospirillum brasilense: L-Arabinonate -> 2-Dehydro-3-deoxy-L-arabinonate [Novick 1982, Watanabe 2006]
Metals and ions in Azospirillum brasilense: Iron (the enzyme contains a [4Fe-4S]2+ cluster) [Watanabe 2006]; Mg2+ (optimal concentration: 1-10 mM) [Watanabe 2006]
Specific activity in Azospirillum brasilense: 0.017 µmol/min/mg [Novick 1982]; 2.07 µmol/min/mg [Watanabe 2006]
Variants in Azospirillum brasilense: C124A (non-colored inactive mutant enzyme, the UV visible absorption spectrum contained no characteristic element of [4Fe-4S]2+) [Watanabe 2006]; C197A (non-colored inactive mutant enzyme, the UV visible absorption spectrum contained no characteristic element of [4Fe-4S]2+) [Watanabe 2006]; C441A (brown-colored mutant is significantly active and UV-visible absorption spectrum is similar to those of the wild-type enzyme) [Watanabe 2006]; C47A (brown-colored mutant is significantly active and UV-visible absorption spectrum is similar to those of the wild-type enzyme) [Watanabe 2006]; C56A (inactive mutant partiall shares similar behavior to the wild-type in color and UV-visible absorption spectrum) [Watanabe 2006]
Subunits in Azospirillum brasilense: dimer (2 * 62000, SDS-PAGE) [Watanabe 2006]
Molecular weight in Azospirillum brasilense: 62000 Da (2 * 62000, SDS-PAGE) [Watanabe 2006]; 128000 Da (gel filtration) [Watanabe 2006]
Cloning in Azospirillum brasilense: mutant enzymes C47A, C56A, C124A, C197A, and C441A overexpressed in Escherichia coli cells as a His6-tagged enzymes [Watanabe 2006]
Names used in Azospirillum brasilense: L-Arabonate dehydratase [Watanabe 2006]

Protein in Rhizobium leguminosarum bv. trifolii: Rleg9DRAFT_6269 (I9XDU6) [Rahman 2017, Rahman 2016b]; studied in [Rahman 2016a]
Cofactors in Rhizobium leguminosarum bv. trifolii: [2Fe-2S]-center (presence of a planar [2Fe-2S] cluster in the N-terminal domain, where Fe1 is tetrahedrally coordinated by two bridging sulfide ions and two cysteines and Fe2 is three-coordinated by two bridging sulfides and one cysteine (Cys200)) [Rahman 2017]
Function in Rhizobium leguminosarum bv. trifolii: metabolism (the enzyme is involved in a nonphosphorylative oxidation pathway of pentose sugars) [Rahman 2016a]
Variants in Rhizobium leguminosarum bv. trifolii: S480A (completely inactive. Upon cocrystallization with calcium arabinonate, a partially bound substrate is observed in the pocket) [Rahman 2017]
Subunits in Rhizobium leguminosarum bv. trifolii: x * 63738, calculated fro msequence, x * 64000, SDS-PAGE [Rahman 2016b]
Crystal structure in Rhizobium leguminosarum bv. trifolii: the active site contains a catalytically important [2Fe-2S] cluster and Mg2+ ion and is buried between two domains, and at the dimer interface. The active site Lys129 is carbamylated. Ser480 and Thr482 are essential residues for catalysis, and the S480A mutant structure shows an open conformation in which the active site is more accessible for the substrate. The alkoxide ion form of the Ser480 side chain may function as a base and the [2Fe-2S] cluster may function as a Lewis acid in the elimination reaction [Rahman 2017]; hanging-drop vapour-diffusion method at 20°C. Crystals of RlArDHT that diffract to 2.4 A resolution are obtained using sodium formate as a precipitating agent. They belong to space group P21, with unit-cell parameters a = 106.07, b = 208.61, c = 147.09 A, beta = 90.43° [Rahman 2016a]; to 2.4 A resolution, space group P21, with unit-cell parameters a = 106.07, b = 208.61, c = 147.09 A , beta = 90.43° [Rahman 2016b]
Cloning in Rhizobium leguminosarum bv. trifolii: heterologously expressed in Escherichia coli [Rahman 2016a]; expression in Escherichia coli [Rahman 2016b]
Names used in Rhizobium leguminosarum bv. trifolii: Rleg9DRAFT_6269 [Rahman 2017, Rahman 2016b]; RlArDHT [Rahman 2016a]

Protein in Pseudomonas fluorescens: studied in [Schimz 1975]
Natural substrates and products in Pseudomonas fluorescens: L-Arabinonate -> ? (metabolism of L-arabinose) [Schimz 1975]; L-Arabinonate -> ? (induction with arabinose) [Schimz 1975]
Substrates and products in Pseudomonas fluorescens: L-Arabinonate -> 2-Dehydro-3-deoxy-L-arabinonate [Schimz 1975]

Protein in Bradyrhizobium japonicum: studied in [Pedrosa 1974]
Natural substrates and products in Bradyrhizobium japonicum: L-Arabinonate -> ? (metabolism of L-arabinose) [Pedrosa 1974]
Substrates and products in Bradyrhizobium japonicum: L-Arabinonate -> 2-Dehydro-3-deoxy-L-arabinonate [Pedrosa 1974]

Protein in Rhizobium leguminosarum / Rhizobium leguminosarum MNF300: MNF300 [Dilworth 1986]
Natural substrates and products in Rhizobium leguminosarum / Rhizobium leguminosarum MNF300: L-Arabinonate -> ? [Dilworth 1986]
Substrates and products in Rhizobium leguminosarum / Rhizobium leguminosarum MNF300: L-Arabinonate -> 2-Dehydro-3-deoxy-L-arabinonate [Dilworth 1986]

Protein in Rhizobium sp. / Rhizobium sp. NGR234: NGR234 [Dilworth 1986]
Natural substrates and products in Rhizobium sp. / Rhizobium sp. NGR234: L-Arabinonate -> ? [Dilworth 1986]
Substrates and products in Rhizobium sp. / Rhizobium sp. NGR234: L-Arabinonate -> 2-Dehydro-3-deoxy-L-arabinonate [Dilworth 1986]

Protein in Rhizobium leguminosarum bv. trifolii WSM597: Rleg9DRAFT_6269 (I9XDU6) [Rahman 2017, Rahman 2016b]

References:
[Pedrosa 1974] Pedrosa, F.O.; Zancan, G.T. L-Arabinose metabolism in Rhizobium japonicum (1974), J. Bacteriol., 119, 336-338.
[Novick 1982] Novick, N.J.; Tyler, M.E. L-Arabinose metabolism in Azospirillum brasiliense (1982), J. Bacteriol., 149, 364-367.
[Schimz 1975] Schimz, K.L.; Kurz, G. Regulation of L-arabinose metabolism in Pseudomonas fluorescens (1975), Biochem. Soc. Trans., 3, 1087-1089.
[Dilworth 1986] Dilworth, M.J.; Arwas, R.; McKay, I.A.; Saroso, S.; Glenn, A.R. Pentose metabolism in Rhizobium leguminosarum MNF300 and in cowpea Rhizobium NGR234 (1986), J. Gen. Microbiol., 132, 2733-2742.
[Watanabe 2006] Watanabe, S.; Shimada, N.; Tajima, K.; Kodaki, T.; Makino, K. Identification and Characterization of L-Arabonate Dehydratase, L-2-Keto-3-deoxyarabonate Dehydratase, and L-Arabinolactonase Involved in an Alternative Pathway of L-Arabinose Metabolism: Novel Evolution ary Insight into Sugar Metabolism (2006), J. Biol. Chem., 281, 33521-33536.
[Rahman 2017] Rahman, M.M.; Andberg, M.; Thangaraj, S.K.; Parkkinen, T.; Penttilae, M.; Jaenis, J.; Koivula, A.; Rouvinen, J.; Hakulinen, N. The crystal structure of a bacterial L-arabinonate dehydratase contains a [2Fe-2S] cluster (2017), ACS Chem. Biol., 12, 1919-1927 .
[Rahman 2016a] Rahman, M.M.; Andberg, M.; Koivula, A.; Rouvinen, J.; Hakulinen, N. Crystallization and X-ray diffraction analysis of an L-arabinonate dehydratase from Rhizobium leguminosarum bv. trifolii and a D-xylonate dehydratase from Caulobacter crescentus (2016), Acta Crystallogr. Sect. F, 72, 604-608 .
[Rahman 2016b] Rahman, M.; Andberg, M.; Koivula, A.; Rouvinen, J.; Hakulinen, N. Crystallization and X-ray diffraction analysis of an L-arabinonate dehydratase from Rhizobium leguminosarum bv. trifolii and a D-xylonate dehydratase from Caulobacter crescentus (2016), Acta Crystallogr. Sect.F, 72, 604-608 .